Disease: Glanders
KEGG disease H00316
Category: Bacterial infectious disease

Glanders is an infectious disease of equines that can be transmitted to humans. It is usually an occupational disease, affecting individuals in contact with infected animals such as veterinarians, grooms, and farmers. The causative agent of glanders is Burkholderia mallei, a gram-negative aerobic bacterium. In equines and humans, B. mallei infection can present as either nasal-pulmonary infections (glanders) or cutaneous infections (farcy).

Pathogens:
* Burkholderia mallei

Classification:
* Human diseases in ICD-11 classification > 01 Certain infectious or parasitic diseases > Certain zoonotic bacterial diseases > 1B92  Glanders
* Genome-based classification of infectious diseases > Bacterial infections > Infections caused by beta proteobacteria
* Infectious diseases by law in Japan [br08406.html]
* Specified pathogens by law in Japan [br08416.html]

Cross-references:
* ICD-11: 1B92
* MeSH: D005896

References:
* Larsen JC and Johnson NH. Pathogenesis of Burkholderia pseudomallei and Burkholderia mallei. Mil Med 174:647-51 (2009)
* Gilad J. Burkholderia mallei and Burkholderia pseudomallei: the causative micro-organisms of glanders and melioidosis. Recent Pat Antiinfect Drug Discov 2:233-41 (2007) doi:10.2174/157489107782497335
* Galyov EE et al. Molecular insights into Burkholderia pseudomallei and Burkholderia mallei pathogenesis. Annu Rev Microbiol 64:495-517 (2010) doi:10.1146/annurev.micro.112408.134030
* Waag DM et al. Humoral immune responses in a human case of glanders. Clin Vaccine Immunol 19:814-6 (2012) doi:10.1128/CVI.05567-11
